Pathway: protein sumoylation
Organism: Danio rerio (Zebrafish) (Brachydanio rerio)

Class: Protein modification

Member: E3 SUMO-protein ligase PIAS4-A, gene pias4a, UniProt F1R4C4, EC 2.3.2.27
  S-ubiquitinyl-[E2 ubiquitin-conjugating enzyme]-L-cysteine + [acceptor protein]-L-lysine = [E2 ubiquitin-conjugating enzyme]-L-cysteine + N(6)-ubiquitinyl-[acceptor protein]-L-lysine.
  Location: Nucleus
  Function: Functions as an E3-type small ubiquitin-like modifier (SUMO) ligase (By similarity). May play a role as a transcriptional coregulator in various cellular pathways (By similarity). Catalyzes conjugation of SUMO2 to KAT5 in response to DNA damage, facilitating repair of DNA double-strand breaks (DSBs) via homologous recombination (HR) (By similarity). Mediates sumoylation of PARP1 in response to PARP1 trapping to chromatin (By similarity). Negatively regulates induction of interferon phi 1 (ifnphi1) mediated by mavs and ticam1/trif. Also inhibits ifnphi1-mediated activation of the interferon-stimulated genes (ISGs) pkz and cd40, and to a lesser extent rsad2 and isg15 (PubMed:22345667). May inhibit ticam1/trif-mediated activation of NF-kappa-B (PubMed:22345667).
  Evidence for the pathway: by similarity
Member: SUMO-activating enzyme subunit 1, gene sae1, UniProt Q6IQS6
  Location: Nucleus
  Function: The heterodimer acts as an E1 ligase for sumo1, sumo2, and sumo3. It mediates ATP-dependent activation of sumo proteins followed by formation of a thioester bond between a sumo protein and a conserved active site cysteine residue on uba2/sae2 (By similarity).
Member: SUMO-activating enzyme subunit 2, gene uba2, UniProt Q7SXG4, EC 2.3.2.-
  Location: Cytoplasm. Nucleus
  Function: The heterodimer acts as an E1 ligase for sumo1, sumo2, and sumo3. It mediates ATP-dependent activation of sumo proteins followed by formation of a thioester bond between a sumo protein and a conserved active site cysteine residue on uba2/sae2 (By similarity).
Member: SUMO-conjugating enzyme UBC9-A, gene ube2ia, UniProt Q9W6H5, EC 2.3.2.-
  Location: Nucleus
  Function: Accepts the ubiquitin-like proteins sumo1, sumo2 and sumo3 from the uble1a-uble1b E1 complex and catalyzes their covalent attachment to other proteins with the help of an E3 ligase such as ranbp2 or cbx4. Essential for nuclear architecture and chromosome segregation (By similarity). Mediates nuclear localization of vsx1. Required for progression through mitosis during organogenesis.
Member: SUMO-conjugating enzyme UBC9-B, gene ube2ib, UniProt Q9DDJ0, EC 2.3.2.-
  Location: Nucleus
  Function: Accepts the ubiquitin-like proteins sumo1, sumo2 and sumo3 from the uble1a-uble1b E1 complex and catalyzes their covalent attachment to other proteins with the help of an E3 ligase such as ranbp2 or cbx4. Essential for nuclear architecture and chromosome segregation (By similarity). Mediates nuclear localization of vsx1. Required for progression through mitosis during organogenesis.
